Enzyme: glnL
Organism: Escherichia coli
Source: iPTMnet
Note: the organism is that of the substrates

Substrates (phosphorylation sites) (1):
- glnL (protein histidine kinase NtrB): H139 (UniProt); PMID 2016302
